Model of how EMC-mediated protein biogenesis influences cholesterol homeostasis
The ER membrane protein complex promotes biogenesis of sterol-related enzymes maintaining cholesterol homeostasis. Norbert Volkmar, et al. J Cell Sci. 2019 Jan 15;132(2):jcs223453. PMC6362398, F7

Model of how EMC-mediated protein biogenesis influences cholesterol homeostasis. (A) The EMC promotes the post-translational insertion of SQS into the ER membrane (i) and maturation of SOAT1 co-translationally (ii). The correct insertion and/or maturation of EMC-dependent proteins maintain cholesterol metabolic pathways by ensuring sufficient expression of enzymes essential for cholesterol biosynthesis and storage in the form of cholesteryl esters (iii, iv). These activities enable the biosynthetic and import pathways to maintain sufficient free cholesterol in cells. Additionally, the EMC is involved directly (or indirectly) in the biogenesis of other putative membrane-bound ‘clients’ with a variety of cellular roles (v). (B) Absence of the EMC precludes SQS insertion, resulting in its premature degradation via the proteasome (vi). Similarly, SOAT1 expression is also reduced co-/post-translationally due to defective biogenesis (vi, vii). The reduction of steady-state levels of both enzymes (depicted in grey) leads to increased utilisation of the mevalonate pathway intermediate FPP for non-sterol isoprenoid biosynthesis (viii), decreased cholesterol biosynthesis and reduced capability to store cholesterol as cholesteryl ester (ix), while at the same time maintaining sufficient free cholesterol to support viability (x). The consequential loss of other EMC clients may be manifest as non-lethal impairments detectable only when targeted or monitored directly.
